PKP1: pathway-derived functional interactions
Reactome functional interaction network. Organism: Homo sapiens.

- PKP1 is acted on by [catalysis] CASP3.
- PKP1 is acted on by [expression control] BATF, BCL11A, EP300, IRF4, JUND, MEF2A, MEF2C, NFKB1, RXRA, SPI1, YY1.
- PKP1 is functionally linked, without direction, to [same complex, shared input] FLG, PERP.
- PKP1 is functionally linked, without direction, to [same complex] DSC1, DSC2, DSC3, DSG1, DSG2, DSG3, DSG4, DSP, JUP.